Reaction: H(+) (MNXM1) + CoA (MNXM727276) + piperine (MNXM736877) = piperidine (MNXM4085) + (E,E)-piperoyl-CoA (MNXM4193)
Mass and charge balanced.
Compounds:
- H(+) (MNXM1; mnx:PROTON), H, charge 1, SMILES [H+]
- CoA (MNXM727276; chebi:57287), C21H32N7O16P3S, charge -4, SMILES CC(C)(COP(=O)([O-])OP(=O)([O-])OC[C@H]1O[C@@H](N2C=NC3=C2N=CN=C3N)[C@H](O)[C@@H]1OP(=O)([O-])[O-])[C@@H](O)C(=O)NCCC(=O)NCCS
- piperine (MNXM736877; chebi:28821), C17H19NO3, charge 0, SMILES O=C(/C=C/C=C/C1=CC=C2OCOC2=C1)N1CCCCC1
- piperidine (MNXM4085; chebi:589779), C5H12N, charge 1, SMILES C1CC[NH2+]CC1
- (E,E)-piperoyl-CoA (MNXM4193; chebi:57325), C33H40N7O19P3S, charge -4, SMILES CC(C)(COP(=O)([O-])OP(=O)([O-])OC[C@H]1O[C@@H](N2C=NC3=C2N=CN=C3N)[C@H](O)[C@@H]1OP(=O)([O-])[O-])[C@@H](O)C(=O)NCCC(=O)NCCSC(=O)/C=C/C=C/C1=CC2=C(C=C1)OCO2

The same reaction in each source database:
- KEGG: (E,E)-Piperoyl-CoA + Piperidine <=> CoA + Piperine
- MetaCyc: 1-piperidinium + (E,E)-piperoyl-CoA => H+ + piperine + coenzyme A
- Rhea: piperidine + (E,E)-piperoyl-CoA = piperine + CoA + H(+)
- ModelSEED: Piperidine + (E,E)-Piperoyl-CoA = CoA + H+ + Piperine

Names: (E,E)-piperoyl-CoA:piperidine N-piperoyltransferase; (E,E)-Piperoyl-CoA:piperidine N-piperoyltransferase; R03994; piperidine N-piperoyltransferase; piperidine piperoyltransferase; piperoyl-CoA:piperidine N-piperoyltransferase
EC numbers: 2.3.1.145 (piperidine N-piperoyltransferase)
Source identifiers: KEGG R03994, MetaCyc PIPERIDINE-N-PIPEROYLTRANSFERASE-RXN, Rhea 14561, ModelSEED rxn02805
MetaNetX MNXR108574
